Automatic matches of the figure's words to Homo sapiens gene names (unchecked): CD28, TEC, FYN, SHB, LCK, GRB2, SP1, LAT, CSK, RAC1, GRP, PTPN7, ELK1

Caption: T Cell Receptor (TCR) signaling pathway activation in endometrium of UNINF fetuses. Image of the canonical pathway of T cell receptor signaling from Ingenuity Pathway Analysis (IPA) highlighting genes found to be differentially expressed in UNINF v CON endometrium. The red color indicates that the gene was upregulated in UNINF endometrium whereas green color signifies downregulation
Paper: Genome-wide analysis of the transcriptional response to porcine reproductive and respiratory syndrome virus infection at the maternal/fetal interface and in the fetus. Jamie M. Wilkinson, et al. BMC Genomics. 2016;17:383. PMC4875603, F4
Pathway figure: T Cell Receptor (TCR) signaling pathway activation in endometrium of UNINF fetuses
